MNXR189431: L-Pipecolate:(acceptor) 1,6-oxidoreductase

Reaction: AH2 (MNXM1102421) + L-1-piperideine-6-carboxylate (MNXM748) = A (MNXM35) + L-pipecolate (MNXM684)
Not balanced or not checked.
Compounds:
- AH2 (MNXM1102421; seedM:cpd11610)
- L-1-piperideine-6-carboxylate (MNXM748; chebi:58769), C6H8NO2, charge -1, SMILES O=C([O-])[C@@H]1CCCC=N1
- A (MNXM35; chebi:13193), H4*, charge 0, SMILES [H][*]([H])([H])[H]
- L-pipecolate (MNXM684; chebi:61185), C6H11NO2, charge 0, SMILES O=C([O-])[C@@H]1CCCC[NH2+]1
EC numbers: 1.5.99.3 (L-pipecolate dehydrogenase)

The same reaction in each source database:
- ModelSEED rxn06127 (L-Pipecolate:(acceptor) 1,6-oxidoreductase; R02206): L-Pipecolate + A = delta1-Piperideine-6-L-carboxylate + AH2
